A KEGG ortholog group

## Functional classification
KEGG Orthology (KO) > Brite Hierarchies > Protein families: metabolism > Lipid biosynthesis proteins
KEGG Orthology (KO) > Brite Hierarchies > Protein families: metabolism > Polyketide biosynthesis proteins
Lipid biosynthesis proteins > Polyketide synthase > Modular PKS
Polyketide biosynthesis proteins > Polyketide synthase (PKS) > Modular type I PKS > trans-AT PKS > Bacillanene hybrid PKS-NRPS

Name of this ortholog: bacillaene polyketide synthase PksM/BaeM
KEGG ortholog K13613
Symbol: pksM, baeM

## Genes in model organisms
Bacillus subtilis subsp. subtilis 168: pksM

## Cross-references
COG: COG3321 COG1028

## References
Butcher RA et al. The identification of bacillaene, the product of the PksX megacomplex in Bacillus subtilis. Proc Natl Acad Sci U S A 104:1506-9 (2007) doi:10.1073/pnas.0610503104
Chen XH et al. Structural and functional characterization of three polyketide synthase gene clusters in Bacillus amyloliquefaciens FZB 42. J Bacteriol 188:4024-36 (2006) doi:10.1128/JB.00052-06
